FOXRED1: pathway-derived functional interactions
Reactome functional interaction network. Organism: Homo sapiens.

- FOXRED1 acts on [activation] ACAD9, COA1, ECSIT, MT-ND2, MT-ND3, MT-ND6, NDUFAF1, NDUFB6, TMEM126B, TMEM186.
- FOXRED1 is functionally linked, without direction, to [same reaction] SFXN4.